One subsystem of Published model iCR744, a genome-scale metabolic model of an organism that the file does not name: 1 reaction and 1 gene.
The model file names no subsystems; reactions are grouped by the subsystem or pathway that their identifiers have in BiGG, VMH, KEGG or MetaCyc, so a group may be only a fragment of its pathway.

1. UTP-glucose-1-phosphate uridylyltransferase
   g1p + h + utp <-> ppi + udpg  (cytoplasm)
   Genes: Rfer_0712

Subsystem: Galactose metabolism